microcin B17 biosynthesis (MetaCyc pathway; reactions matched in BKMS-react)

- oxazoline dehydrogenase (EC 1.3.3.16); oxazoline synthase (EC 6.2.2.2): ATP + microcin B17 precursor peptide (McbA) + dioxygen = ADP + phosphate + microcin B17 precursor peptide containing azole residues + hydrogen peroxide + H+
   note: natural substrates, generic
   ids: MetaCyc RXN-21200
-  (EC 3.4.24): microcin B17 precursor peptide containing azole residues + H2O = peptide + microcin B17
   note: natural substrates, generic
   ids: MetaCyc RXN-21204
- no enzyme assigned: microcin B17 + H+ = microcin B17 + H+
   note: natural substrates
   ids: MetaCyc TRANS-RXN-394
Gene names in square brackets are Swiss-Prot proteins with that EC number.